Curated chemical-gene interactions, Comparative Toxicogenomics Database
Organism: Caiman latirostris

The compound results in increased expression of mRNA:
- AMH, NR5A1, SOX9 (PMID 23747749)

Effects on cell and tissue processes:
- the compound affects male gonad development, in Testis (PMID 23747749)

Compound: Endosulfan (MeSH D004726)
